A KEGG ortholog group

This ortholog is Zinc finger protein 488.
KEGG ortholog K28964
Symbol: ZNF488

Genes in model organisms
  Homo sapiens (human): ZNF488
